TRAPPC10: pathway-derived functional interactions
Reactome functional interaction network. Organism: Homo sapiens.

- TRAPPC10 acts on [catalysis, same complex, shared input] RAB1A.
- TRAPPC10 acts on [catalysis] CHM, CHML, GDI1, GDI2.
- TRAPPC10 is acted on by [catalysis] CSNK1D.
- TRAPPC10 is functionally linked, without direction, to [same complex, shared input] AREG, CD59, CNIH1, CNIH2, CNIH3, COL7A1, CTSC, CTSZ, F5, F8, FOLR1, GOLGA2, GORASP1, GOSR2, GRIA1, LMAN1, MCFD2, SEC13, SEC22B, SEC23A, SEC23IP, SEC24A, SEC24B, SEC24C, SEC24D, SEC31A, SERPINA1, STX5, TGFA, TMED10, TMED2, USO1.
- TRAPPC10 is functionally linked, without direction, to [same complex] TRAPPC1, TRAPPC11, TRAPPC12, TRAPPC13, TRAPPC2B, TRAPPC2L, TRAPPC3, TRAPPC4, TRAPPC5, TRAPPC6A, TRAPPC6B, TRAPPC8, TRAPPC9.